SELPLG: innate immunity interactions
Curated in InnateDB. Organism: Homo sapiens.

Cleavage reaction involving SELPLG and ADAM8 (cleavage reaction; ADAM8 as enzyme, SELPLG as enzyme target). protease assay, PMID 22229154
Complex of 3 interactors (physical association). pull down, myeloblast, promyelocytic leukemia cell line, PMID 12387735
SELPLG interacts with ADAM8 (physical association). pull down, myeloblast, promyelocytic leukemia cell line, PMID 22229154; coimmunoprecipitation, mature neutrophil, peripheral blood, PMID 22229154
SELPLG interacts with ETV5 (physical association). coimmunoprecipitation, myeloblast, promyelocytic leukemia cell line, PMID 22229154
SELPLG interacts with EZR (physical association). pull down, myeloblast, promyelocytic leukemia cell line, PMID 10733515
SELPLG interacts with FLOT1 (physical association). coimmunoprecipitation, neutrophil, blood, PMID 19404397
SELPLG interacts with MSN (physical association). pull down, myeloblast, promyelocytic leukemia cell line, PMID 10733515
SELPLG interacts with SYK (physical association). pull down, myeloblast, promyelocytic leukemia cell line, PMID 12387735
SELPLG physically interacts with MSN (physical interaction). pull down, PMID 12115638; pull down, PMID 10733515
SELPLG physically interacts with SELP (physical interaction). surface plasmon resonance, PMID 19118202; solid phase assay, PMID 11081633
VCAN interacts with SELPLG (physical association). two hybrid, PMID 15522894